MNXR165292: sucrose 4-2-methylbutanoyltransferase

Reaction: sucrose + (2S)-2-methylbutanoyl-CoA = beta-D-Fructofuranosyl 4-O-(2-methylbutanoyl)-alpha-D-glucopyranoside + CoA
Mass and charge balanced.
Compounds:
- sucrose (MNXM1104180; chebi:17992), C12H22O11, charge 0, SMILES OC[C@H]1O[C@@](CO)(O[C@H]2O[C@H](CO)[C@@H](O)[C@H](O)[C@H]2O)[C@@H](O)[C@@H]1O
- (2S)-2-methylbutanoyl-CoA (MNXM1364163; chebi:88166), C26H40N7O17P3S, charge -4, SMILES CC[C@H](C)C(=O)SCCNC(=O)CCNC(=O)[C@H](O)C(C)(C)COP(=O)([O-])OP(=O)([O-])OC[C@H]1O[C@@H](N2C=NC3=C2N=CN=C3N)[C@H](O)[C@@H]1OP(=O)([O-])[O-]
- beta-D-Fructofuranosyl 4-O-(2-methylbutanoyl)-alpha-D-glucopyranoside (MNXM683060; chebi:177560), C17H30O12, charge 0, SMILES CCC(C)C(=O)O[C@H]1[C@H](O)[C@@H](O)[C@@H](O[C@]2(CO)O[C@H](CO)[C@@H](O)[C@@H]2O)O[C@@H]1CO
- CoA (MNXM727276; chebi:57287), C21H32N7O16P3S, charge -4, SMILES CC(C)(COP(=O)([O-])OP(=O)([O-])OC[C@H]1O[C@@H](N2C=NC3=C2N=CN=C3N)[C@H](O)[C@@H]1OP(=O)([O-])[O-])[C@@H](O)C(=O)NCCC(=O)NCCS
EC numbers: 2.3.1

The same reaction in each source database:
- MetaCyc RXN18C3-26 (sucrose 4-2-methylbutanoyltransferase): sucrose + 2-methylbutanoyl-CoA => 4-(2-methylbutanoyl)sucrose + coenzyme A
